Organism: Salmonella paratyphi C (strain RKS4594)

Sub-pathway: UDP-4-deoxy-4-formamido-beta-L-arabinose from UDP-alpha-D-glucuronate
Step 1 of 3: Bifunctional polymyxin resistance protein ArnA, gene arnA (SPC_1412), UniProt C0Q069, EC 2.1.2.13, 1.1.1.305
  UDP-alpha-D-glucuronate + NAD(+) = UDP-beta-L-threo-pentopyranos-4-ulose + CO2 + NADH [RHEA:24702]
  UDP-4-amino-4-deoxy-beta-L-arabinose + (6R)-10-formyltetrahydrofolate = UDP-4-deoxy-4-formamido-beta-L-arabinose + (6S)-5,6,7,8-tetrahydrofolate + H(+) [RHEA:24706]
  Function: Bifunctional enzyme that catalyzes the oxidative decarboxylation of UDP-glucuronic acid (UDP-GlcUA) to UDP-4-keto-arabinose (UDP-Ara4O) and the addition of a formyl group to UDP-4-amino-4-deoxy-L-arabinose (UDP-L-Ara4N) to form UDP-L-4-formamido-arabinose (UDP-L-Ara4FN). The modified arabinose is attached to lipid A and is required for resistance to polymyxin and cationic antimicrobial peptides.
  Evidence for the pathway: by sequence model
Step 2 of 3: UDP-4-amino-4-deoxy-L-arabinose--oxoglutarate aminotransferase, gene arnB (SPC_1414), UniProt C0Q071, EC 2.6.1.87
  UDP-4-amino-4-deoxy-beta-L-arabinose + 2-oxoglutarate = UDP-beta-L-threo-pentopyranos-4-ulose + L-glutamate [RHEA:24710]
  Cofactors: pyridoxal 5'-phosphate
  Evidence for the pathway: by sequence model
Step 3 of 3: Bifunctional polymyxin resistance protein ArnA, gene arnA (SPC_1412), UniProt C0Q069, EC 2.1.2.13, 1.1.1.305
  UDP-alpha-D-glucuronate + NAD(+) = UDP-beta-L-threo-pentopyranos-4-ulose + CO2 + NADH [RHEA:24702]
  UDP-4-amino-4-deoxy-beta-L-arabinose + (6R)-10-formyltetrahydrofolate = UDP-4-deoxy-4-formamido-beta-L-arabinose + (6S)-5,6,7,8-tetrahydrofolate + H(+) [RHEA:24706]
  Evidence for the pathway: by sequence model

Pathway: UDP-4-deoxy-4-formamido-beta-L-arabinose biosynthesis (nucleotide-sugar biosynthesis) in Salmonella paratyphi C (strain RKS4594).
